Caption: (A) Schema of type I and type II ODP. Enzymes are annotated with corresponding KEGG IDs. OXDD, FRC, and OXC are the focus of the present study. (B). Cladogram of microbial genera that encode oxalate-degrading enzymes OXDD, FRC, and OXC. The three rings surrounding the cladogram indicate OXDD-, FRC-, or OXC-encoding genera, respectively.
Paper: Microbial genetic and transcriptional contributions to oxalate degradation by the gut microbiota in health and disease. Menghan Liu, et al. eLife. 2021;10:e63642. PMC8062136, F1
Pathway figure: Type I and type II microbial oxalate-degrading pathway (ODP)
